Total synthesis of MG 50-3-1 (3) based on a newly developed convergent synthesis (pathway B)
PMC6268193
